Nitric oxide (NO) signaling in cardiovascular physiology, infection and cancer
Nitric oxide releasing graphene for next-generation therapeutics☆. Tanveer A. Tabish, et al. Adv Drug Deliv Rev. 2025 Nov 01;226(NA). PMC7618674, F1

NO is produced from L-arginine and molecular oxygen by NO synthase (NOS) enzymes, which include endothelial (eNOS), neuronal (nNOS) and inducible (iNOS) isoforms. In endothelial cells, eNOS-derived NO diffuses to smooth muscle cells (SMCs) where it activates soluble guanylate cyclase (sGC), which converts guanosine triphosphate (GTP) to the secondary messenger, cyclic guanosine monophosphate (cGMP). cGMP then activates protein kinase G (PKG), which phosphorylates multiple downstream proteins resulting in SMC relaxation and vasodilation. Activating this pathway in endothelial cells is important after vascular injury since it promotes re-endothelialization and angiogenesis, while preventing unwanted neointimal hyperplasia by inhibiting SMC proliferation and migration. In cardiomyocytes, nNOS is located at the sarcoplasmic reticulum (SR), where NO regulates calcium signaling to fine tune cardiac contraction and relaxation. NO also reduces reactive oxygen species (ROS) generation by inhibiting xanthine oxidoreductase and mitochondrial respiration at electron transport chain (ETC) complexes I and IV, thereby protecting against Ca2+ overload and oxidative stress. Endogenous cytokines or lipopolysaccharide (LPS) from bacteria can activate immune cells (such as macrophages) and induce iNOS expression to produce high levels of NO. They also activate nicotinamide adenine dinucleotide phosphate oxidase (NADPH oxidase) to generate superoxide (O2-), which reacts with NO to form peroxynitrite (ONOO -), an oxidant which induces tumor cell apoptosis and exhibits antibacterial effects by disrupting microbial iron-sulfur (Fe-S) proteins and DNA
